# (Gal)2 (GalNAc)2 (LFuc)1
KEGG glycan G06952

## Properties
- Mass: 894.8
- Composition: (Gal)2 (GalNAc)2 (LFuc)1

## Cross-references
- CCSD
- GlyTouCan: G06526SH
- JCGGDB: JCGG-STR012839
